GOSR1
Organism: Homo sapiens
Protein name: Golgi SNAP receptor complex member 1

Ligands in cell-cell communication lists:
- EBI3 (Interleukin-27 subunit beta): listed by Qiao 2014